SLC25A12 (Homo sapiens): relations recorded in Recon X
Pathway Commons derived these pairs by rule from the database's reactions. Any PMIDs belong to those reactions, and may not test the pair.

SLC25A12 catalyses a step that follows the step catalysed by ABAT [PMID 7721088, 10407778, 14598172, 15304357]; ACO1 [PMID 8087205, 14598172]; ACO2 [PMID 8087205, 14598172]; ACSS1 [PMID 1286669, 2211729, 14598172]; ACSS2 [PMID 1286669, 2211729, 14598172]; ACY3 [PMID 8252036, 14598172]; ALDH4A1 [PMID 454616, 2088925, 8621661, 9700195, 14598172, 15663181]; ASNS [PMID 2564390, 2886907, 10369257, 10642534, 11566871, 12602510 and 5 more]; ASRGL1 [PMID 11984834, 14598172]; BCAT1 [PMID 6933702, 9165094, 10369257, 10642534, 11566871, 12602510 and 6 more]; BCAT2 [PMID 6933702, 9165094, 14598172]; CAD [PMID 2565865, 4684686, 8619816, 10369257, 10642534, 11566871 and 6 more]; CDO1 [PMID 14514920, 14598172]; CTPS2 [PMID 10369257, 10642534, 10899599, 11566871, 12602510, 14598172 and 6 more]; FTCD [PMID 7901203, 10369257, 10642534, 10773664, 11566871, 12602510 and 6 more]; GFPT1 [PMID 1460020, 10198162, 10369257, 10642534, 11566871, 11842094 and 7 more]; GFPT2 [PMID 1460020, 10198162, 10369257, 10642534, 11566871, 11842094 and 7 more]; GLUD2 [PMID 3368458, 12324473, 14598172]; GMPS [PMID 7706277, 8089153, 10369257, 10642534, 11566871, 12602510 and 6 more]; GOT1 [PMID 2225456, 2241899, 3346220, 6930651, 7113743, 10369257 and 11 more]; GOT2 [PMID 754189, 1973834, 3346220, 4052435, 6930651, 10369257 and 14 more]; GPT [PMID 11863375, 14598172]; GPT2 [PMID 11863375, 14598172]; HACD1 [PMID 8602861, 8661012, 10395894, 10721716, 14598172, 15489334]; HACD2 [PMID 8602861, 8661012, 10395894, 10721716, 14598172, 15489334].
SLC25A12 catalyses a step that follows the step catalysed by HIBCH [PMID 1968061, 14598172]; KYAT1 [PMID 8908429, 10559215, 10756023, 13357462, 14598172, 15016471]; NADSYN1 [PMID 10369257, 10642534, 11566871, 12547821, 12602510, 14598172 and 4 more]; NME1 [PMID 1968061, 3511062, 14598172]; NME1-NME2 [PMID 1968061, 3511062, 14598172]; NME2 [PMID 1968061, 3511062, 14598172]; NME3 [PMID 1968061, 3511062, 14598172]; NME4 [PMID 1968061, 3511062, 14598172]; NME5 [PMID 1968061, 3511062, 14598172]; NME6 [PMID 1968061, 3511062, 14598172]; NME7 [PMID 1968061, 3511062, 14598172]; OAT [PMID 9514741, 14598172]; OPLAH [PMID 9516961, 9751079, 10369257, 10642534, 11566871, 12602510 and 5 more]; PAICS [PMID 14598172]; PKLR [PMID 1968061, 3511062, 14598172]; PKM [PMID 1968061, 3511062, 14598172]; PPAT [PMID 762062, 4348202, 4726295, 8106516, 8380692, 9108165 and 10 more]; SLC1A1 [PMID 10369257, 10642534, 11242046, 11566871, 12602510, 14530974 and 7 more]; SLC1A2 [PMID 10369257, 10642534, 11242046, 11566871, 12602510, 14530974 and 8 more]; SLC1A4 [PMID 11824937, 14502423, 14598172]; SLC1A6 [PMID 10369257, 10642534, 11242046, 11566871, 12602510, 14530974 and 7 more]; SLC1A7 [PMID 10369257, 10642534, 11242046, 11566871, 12602510, 14530974 and 7 more]; SLC25A13 [PMID 14598172]; SLC25A18 [PMID 14598172]; SLC25A20 [PMID 10823827, 14598172].
SLC25A12 catalyses a step that follows the step catalysed by SLC25A22 [PMID 14598172]; TAT [PMID 1973834, 10369257, 10642534, 11566871, 12602510, 14598172 and 7 more].
SLC25A12 catalyses a step that precedes the step catalysed by ABAT [PMID 7721088, 10407778, 14598172, 15304357]; ACO1 [PMID 8087205, 14598172]; ACO2 [PMID 8087205, 14598172]; ACSS1 [PMID 1286669, 2211729, 14598172]; ACSS2 [PMID 1286669, 2211729, 14598172]; ADSS2 [PMID 1592113, 10369257, 10642534, 11566871, 12602510, 14598172 and 5 more]; ALDH18A1 [PMID 10037775, 10369257, 10642534, 11566871, 12602510, 14598172 and 4 more]; ALDH4A1 [PMID 454616, 2088925, 14598172, 15663181]; ASNS [PMID 2564390, 2886907, 10369257, 10642534, 11566871, 12602510 and 5 more]; BCAT1 [PMID 6933702, 9165094, 14598172]; BCAT2 [PMID 6933702, 9165094, 14598172]; CAD [PMID 2565865, 2995985, 4684686, 8619816, 10369257, 10642534 and 7 more]; FPGS [PMID 1409616, 8662720, 10369257, 10642534, 10777604, 11566871 and 6 more]; GAD1 [PMID 1924293, 8088791, 14598172]; GAD2 [PMID 1924293, 8088791, 14598172]; GCLC [PMID 14598172]; GCLM [PMID 14598172]; GLUD2 [PMID 3368458, 12324473, 14598172]; GLUL [PMID 14598172]; GOT1 [PMID 2225456, 2241899, 3346220, 6930651, 7113743, 10369257 and 10 more]; GOT2 [PMID 754189, 1973834, 3346220, 4052435, 6930651, 10369257 and 11 more]; GPT [PMID 11863375, 14598172]; GPT2 [PMID 11863375, 14598172]; HIBCH [PMID 1968061, 14598172]; KYAT1 [PMID 8908429, 10559215, 10756023, 14598172].
SLC25A12 catalyses a step that precedes the step catalysed by LGSN [PMID 14598172]; NAGS [PMID 10369257, 10642534, 11566871, 12459178, 12602510, 14598172 and 5 more]; NME1 [PMID 1968061, 3511062, 14598172]; NME1-NME2 [PMID 1968061, 3511062, 14598172]; NME2 [PMID 1968061, 3511062, 14598172]; NME3 [PMID 1968061, 3511062, 14598172]; NME4 [PMID 1968061, 3511062, 14598172]; NME5 [PMID 1968061, 3511062, 14598172]; NME6 [PMID 1968061, 3511062, 14598172]; NME7 [PMID 1968061, 3511062, 14598172]; OAT [PMID 1737786, 6819292, 9514741, 10369257, 10642534, 11566871 and 6 more]; PAICS [PMID 2183217, 10369257, 10642534, 11566871, 12602510, 14598172 and 6 more]; PKLR [PMID 1968061, 3511062, 14598172]; PKM [PMID 1968061, 3511062, 14598172]; PSAT1 [PMID 12633500, 14598172]; SLC17A6 [PMID 11432869, 12811560, 14598172, 15383652]; SLC17A7 [PMID 11432869, 12811560, 14598172, 15383652]; SLC17A8 [PMID 11432869, 12811560, 14598172, 15383652]; SLC25A13 [PMID 14598172]; SLC25A18 [PMID 14598172]; SLC25A22 [PMID 14598172]; SLC3A2 [PMID 14598172, 14770310]; SLC7A11 [PMID 14598172, 14770310]; TAT [PMID 1973834, 14598172].
SLC25A12 controls transport of the chemical 3-sulfino-L-alanine(1-) [PMID 14598172]; L-aspartate(1-) [PMID 10369257, 10642534, 11566871, 12602510, 14598172, 19641205 and 3 more]; L-glutamate(1-) [PMID 10369257, 10642534, 11566871, 12602510, 14598172, 19641205 and 3 more].